# CZF1 regulon (part 3 of 3)

Organism: Candida albicans SC5314
Source: YEASTRACT+
Targets: 4015 genes: 26 with DNA binding evidence, 4008 with expression evidence, 19 with both
Sign: positive means that the factor raises the gene's expression

C3_01440C_A, C3_01520C_A, C3_01610W_A, C3_01780C_A, C3_01820W_A, C3_01850W_A, C3_01950C_A, C3_01970C_A, C3_02030W_A, C3_02040C_A, C3_02180C_A, C3_02210C_A, C3_02350W_A, C3_02410C_A, PET111, STH1, C3_02580C_A, C3_02620C_A, C3_02690C_A, C3_02850C_A, C3_03070W_A, C3_03130C_A, C3_03310C_A, C3_03340C_A, C3_03370C_A,
C3_03380W_A, C3_03440C_A, C3_03540W_A, QCR6, C3_04170W_A, C3_04370C_A, C3_04510W_A, C3_04620C_A, C3_04630W_A, C3_05010C_A, C3_05280C_A, C3_05300C_A, C3_05330C_A, C3_05440C_A, C3_05540C_A, C3_05790C_A, C3_05860C_A, C3_05900W_A, C3_05940C_A, C3_06050C_A, C3_06240C_A, C3_06270C_A, C3_06530W_A, C3_06540C_A, C3_06600C_A,
C3_06680C_A, C3_06740W_A, C3_06760W_A, C3_06800C_A, C3_06950W_A, C3_06970W_A, C3_07050W_A, C3_07120W_A, C3_07240W_A, C3_07390C_A, C3_07400W_A, C3_07420W_A, PRP19, C3_07550C_A, C3_07570C_A, C3_07580W_A, C3_07600W_A, C3_07690C_A, C3_07700W_A, C4_00330C_A, C4_00500W_A, MMM1, C4_00580W_A, C4_00640W_A, C4_00660W_A,
C4_00700C_A, C4_00710W_A, C4_00740W_A, C4_00750C_A, C4_00770C_A, C4_00800W_A, C4_00940W_A, SMF11, C4_01090C_A, C4_01120C_A, C4_01130C_A, C4_01140C_A, C4_01290W_A, C4_01460C_A, C4_01580C_A, C4_01590C_A, C4_01610C_A, C4_01660W_A, TAP42, C4_01730C_A, C4_01760W_A, C4_01780C_A, C4_01820C_A, C4_01930C_A, C4_01970W_A,
C4_01990W_A, C4_02090C_A, C4_02110W_A, C4_02450W_A, CAC1, C4_02670W_A, C4_02700W_A, C4_02770C_A, C4_02780W_A, C4_02880C_A, C4_03040W_A, C4_03140C_A, C4_03310C_A, C4_03320W_A, C4_03400W_A, C4_03410W_A, C4_03560W_A, C4_03700W_A, C4_03720C_A, C4_03730C_A, C4_03740W_A, C4_03750C_A, C4_03760W_A, C4_03770W_A, C4_03780C_A,
C4_03830W_A, C4_04120C_A, C4_04130W_A, C4_04160W_A, C4_04180C_A, C4_04280C_A, C4_04350W_A, C4_04390W_A, C4_04720W_A, C4_04810C_A, C4_04820C_A, C4_04970C_A, C4_05160C_A, C4_05230C_A, C4_05310W_A, C4_05330C_A, C4_05360C_A, C4_05390W_A, C4_05650W_A, C4_05730W_A, C4_05820W_A, C4_05830W_A, C4_05850C_A, C4_05860W_A, C4_05870C_A,
C4_05890W_A, C4_06170C_A, C4_06210C_A, TCA17, CCJ1, C4_06670W_A, C4_06840W_A, SEM1, C4_07140W_A, C5_00250C_A, C5_00310C_A, C5_00320W_A, C5_00550C_A, C5_00620W_A, C5_00750C_A, C5_00780C_A, C5_00820W_A, C5_00840W_A, C5_00850C_A, C5_00920W_A, SET5, C5_01020C_A, C5_01050C_A, C5_01090C_A, C5_01110W_A,
C5_01150C_A, C5_01190W_A, C5_01410C_A, C5_01610W_A, C5_01710C_A, C5_01730W_A, C5_01870W_A, C5_01960C_A, C5_01980C_A, C5_02070C_A, C5_02210W_A, C5_02220C_A, C5_02280C_A, C5_02410C_A, C5_02590C_A, C5_02660C_A, C5_02730C_A, C5_02740W_A, C5_02820C_A, C5_02920W_A, C5_02980C_A, C5_02990W_A, SNU66, C5_03100C_A, C5_03110C_A,
C5_03300C_A, LSM7, C5_03460C_A, C5_03480C_A, C5_03640W_A, C5_03670C_A, C5_03700C_A, C5_03740W_A, C5_03770C_A, C5_03800W_A, C5_03840W_A, C5_03850W_A, CSU52, C5_03910C_A, C5_03920C_A, C5_04030W_A, C5_04120C_A, C5_04180W_A, C5_04290C_A, C5_04350C_A, C5_04420W_A, C5_04530W_A, C5_04610W_A, SPT4, C5_04690C_A,
C5_04720C_A, C5_04850W_A, C5_04860C_A, C5_04890C_A, C5_04900C_A, C5_04910W_A, C5_04960W_A, C5_04990W_A, C5_05010W_A, C5_05060C_A, MSS2, C5_05130C_A, C5_05140W_A, C5_05150C_A, C5_05250C_A, C5_05340W_A, C6_00500C_A, C6_00550W_A, C6_00560W_A, C6_00760W_A, AEP1, C6_01020W_A, C6_01050W_A, C6_01080C_A, C6_01090C_A,
C6_01130W_A, C6_01210W_A, C6_01220C_A, C6_01300W_A, C6_01340C_A, C6_01380C_A, C6_01420C_A, C6_01520W_A, PMP1, C6_01810W_A, C6_01950C_A, C6_01980C_A, C6_02150C_A, C6_02160W_A, C6_02210W_A, C6_02230W_A, C6_02370C_A, C6_02380W_A, C6_02410W_A, C6_02460C_A, C6_02470W_A, C6_02540C_A, C6_02680W_A, C6_02740W_A, C6_02800W_A,
C6_02880W_A, C6_02940C_A, C6_02960W_A, C6_03070C_A, C6_03110C_A, C6_03130W_A, EMF1, C6_03210C_A, C6_03220W_A, C6_03320W_A, C6_03390W_A, C6_03730C_A, C6_03800C_A, C6_03910C_A, C6_04080W_A, C6_04180W_A, C6_04190C_A, C6_04230W_A, C6_04240W_A, C6_04260C_A, C6_04300W_A, C6_04450W_A, C7_00250C_A, C7_00270W_A, C7_00300W_A,
C7_00460W_A, C7_00490C_A, C7_00500W_A, C7_00680W_A, C7_00810W_A, C7_00920C_A, C7_01020C_A, C7_01030C_A, C7_01150W_A, C7_01160C_A, C7_01190W_A, C7_01210C_A, C7_01280C_A, C7_01350C_A, FMP28, QCE1, C7_01440W_A, C7_01570C_A, COE2, C7_01600W_A, C7_01610W_A, C7_01880C_A, C7_01990C_A, C7_02100W_A, C7_02120C_A,
C7_02480W_A, LSM4, C7_02660C_A, C7_02670W_A, C7_03000C_A, SAP190, C7_03210W_A, C7_03380W_A, C7_03400C_A, C7_03460W_A, C7_03470W_A, C7_03650W_A, C7_03680W_A, C7_03820C_A, C7_03850W_A, C7_03990C_A, C7_04140C_A, C7_04200C_A, CAK1, CAM1-1, CAN2, CAN3, CAR1, CAS1, CCC1,
CCT7, CDC55, CDC6, CEK2, CFL1, CHA1, CHO2, CHR1, CIRT4B, CKA2, CKS1, CLN3, CNB1, COQ4, COQ5, COX1, COX11, COX13, COX17, COX19, COX6, COX8, CPA1, CPR3, CRD2,
CRH12, CR_00380W_A, CR_00430C_A, CR_00460C_A, CR_00490W_A, CR_00570W_A, CR_00670C_A, CR_00710C_A, CR_00820C_A, CR_00870C_A, CR_01020C_A, PRP40, CR_01180W_A, CR_01300W_A, CR_01320C_A, CR_01370C_A, CR_01380W_A, CR_01410C_A, CR_01550C_A, CR_01560W_A, CR_01670W_A, CR_01710W_A, CR_02060W_A, CR_02470W_A, CR_02550C_A,
NUE1, CR_02620C_A, CR_02630C_A, CR_02700W_A, CR_02890C_A, MRP21, CR_03080C_A, CR_03160W_A, VHT1, CR_03300C_A, CR_03310C_A, CR_03320C_A, CR_03360W_A, CR_03430W_A, CR_03600C_A, CR_03660C_A, CR_03670W_A, CR_03740C_A, CR_03760W_A, CR_03860C_A, CR_03950W_A, CR_04160C_A, CR_04310C_A, CR_04410W_A, CR_04500C_A,
CR_04680C_A, CR_04710W_A, CR_04750W_A, CR_04860C_A, CR_05130C_A, CR_05140W_A, CR_05150W_A, CR_05160C_A, CR_05200C_A, CR_05310W_A, CR_05480W_A, VPS75, CR_05910W_A, CR_06190C_A, CR_06200C_A, CR_06210C_A, CR_06220C_A, CR_06330C_A, CR_06430W_A, CR_06530W_A, YBH3, CR_06620W_A, CR_06650C_A, CR_06680C_A, CR_06780W_A,
CR_06790C_A, ORC5, CR_06970C_A, CR_06980W_A, CR_07030C_A, CR_07080W_A, CR_07310W_A, CR_07320C_A, CR_07340C_A, CR_07370W_A, SMB1, CR_07570W_A, CR_07670W_A, CR_07690W_A, DBP6, CR_07760W_A, CR_07780W_A, CR_08520C_A, UBC9, CR_08580C_A, CR_08930C_A, CR_09090C_A, CR_09110C_A, CR_09240C_A, CR_09350C_A,
CR_09510C_A, CR_09590W_A, CR_09660W_A, CR_09740W_A, CR_09830W_A, GNP2, CR_09940W_A, CR_10040W_A, CR_10120C_A, CR_10130W_A, CR_10140W_A, CR_10170C_A, CR_10180W_A, CR_10280W_A, CR_10390W_A, CR_10400W_A, CR_10430C_A, CR_10470C_A, CSI2, CSP1, CSP2, CTP1, CWC22, CYB5, CYC1,
CYT1, CYT2, DAL1, DAO1, DAO2, DBP3, DBP5, DBP7, DBR1, DIP5, DPP1, DQD1, DRE2, DSE1, DSL1, DUR32, EBP1, ECM1, ECM18, ECM39, ECM42, EDC3, EFH1, EGD1, EIF4E,
ELA1, ELC1, ELF1, ENA21, END3, ENP1, ENP2, ERF1, ERG11, ERG13, ERG20, ERG24, ERG25, ERG9, EXM2, EXO84, FAD1, FAD2, FAD3, FAL1, FCA1, FCY23, FCY24, FET34, FGR17,
FGR39, FGR42, FMT1, FRP6, FTH2, FTR1, FUM11, FUM12, FUR1, FUS1, FYV5, GAL1, GAP1, GCD1, GCN20, GCN3, GCN4, GCS1, GCV1, GCV2, GCV3, GDH2, GEA2, GIR2, GIS2,
GLO1, GLT1, GLY1, GRE2, GRX3, GSG1, GUT1, HAM1, HAS1, HBR1, HBR2, HBR3, HCA4, HCH1, HEM14, HEM3, HEM4, HGH1, HGT1, HGT20, HIS3, HIS5, HIS7, HNT1, HOM2,
HOM6, HPT1, HRQ2, HSP60, HSP90, IDH1, IDI1, IDP2, IFE2, IFF8, IFG3, IFI3, IFR1, IFR2, ILV2, ILV6, IMG2, IMH3, IPK1, ISA2, ISU1, ISY1, JIP5, KAR5, KRE62,
LAB5, LAC1, LDG3, LEA1, LHP1, LIP3, LPG20, LSM6, LYP1, LYS1, LYS12, LYS2, LYS21, LYS22, LYS4, LYS5, LYS9, MAK16, MAK32, MAK5, MAM33, MAS1, MAS2, MBF1, MCI4,
MCU1, MDJ2, MDL1, MDN1, MEC3, MED1, MED10, MED14, MED20, MED22, MED5, MED8, MEP1, MES1, MET13, MET18, MET2, MET28, MEU1, MIA40, MIS11, MMS21, MNN14, MNN2, MNT3,
MNT4, MON2, C5_01700W_A, MRP20, MRP7, MRP8, MRPL10, MRPL27, MRPL3, MRPL33, MRPL37, MRPS9, MRS4, MRS7, MRT4, MSF1, MSI3, MSK1, MTG2, MTLALPHA1, MTLALPHA2, MTM1, MTO1, MTR10, NAD4,
NCE103, NCE4, NCS2, NEP1, NGT1, NHP2, NIF3, NIP1, NIP7, NIT3, NMD5, NMT1, NOC4, NOP13, NOP15, NOP4, NOP6, NOP8, NUO2, NUP49, NUP84, OBPALPHA, OFD1, OPI3, OYE23,
PAM17, PAM18, PAN6, PDB1, PDR6, PDX3, PES1, PET100, PEX12, PEX17, PEX3, PGA38, PGA41, PGA53, PGM2, PHA2, PHB2, PHO23, PHO8, PHO85, PHO88, PIR1, PLB2, PMM1, PMT5,
POL5, PPH3, PPT1, PPT2, PRE9, PRM9, PRN3, PRO2, PRP39, PRT1, PSD2, PSF1, PSY2, PTC2, PTH1, PUP2, PUP3, PUS7, PUT1, PUT2, PWP1, QCR7, QCR9, QDR3, RAD59,
RAD9, RAM1, RBE1, RBK1, RFC3, RCL1, RCY1, RDI1, RDN5, REI1, REX2, RFC4, RFC5, RFC52, RHD2, RIT1, RMS1, RNA1, RPA12, RPB11, RPB4, RPB8, RPC10, RPC19, RPC31,
RPC40, RPD3, RPF1, RPF2, RPL10A, RPL11, RPL12, RPL2, RPL20B, RPL23A, RPL24A, RPL25, RPL27A, RPL32, RPL35, RPL38, RPL39, RPL42, RPL43A, RPL7, RPL9B, RPN1, RPP2B, RPS1, RPS10,
RPS12, RPS17B, RPS18, RPS19A, RPS21B, RPS22A, RPS23A, RPS25B, RPS27, RPS3, RPS30, RPS6A, RPS7A, RRN11, RRNL, RRNS, RRP15, RRP42, RRP6, RRP8, RRS1, RTF1, RVS162, SAM37, SAM4,
SAM50, SAM51, SAP8, SAR1, SAS10, SEC27, SEN15, SEO1, SER1, SER2, SFH5, SFT1, SFT2, SGD1, SHM2, SIK1, SIS1, SIT4, SKI3, SLD1, SMC3, SMD2, SMX4, SNM1, SNO1,
SNP3, SNZ1, SOF1, SPB1, SPE2, SPO11, SPO22, SRP54, SSH1, SSN3, SSN8, SST2, SSU72, STE23, STR2, SUI1, SUI3, SUT1, SUV3, SVF1, SWD2, SWD3, TAF14, TAF60, TAZ1,
TCP1, TEP1, TFB3, TFC4, THG1, THI20, THR1, THR4, TIF11, TIF3, TIM10, TIM12, TIM13, TIM17, TIM21, TIM22, TIM23, TIM9, TIP20, TMA19, TOM20, TOM22, TOM7, TOP1, TPK1,
TPT1, TRM1, TRM9, TRP2, TRP3, TRP4, TRX1, TRX2, TRY2, TSR2, TYS1, UBA4, UBC4, UBI3, UBP6, UGA4, ULP2, URA2, URA4, URA5, UTP13, UTP20, UTP21, UTP4, UTP5,
UTP9, UTR2, VMA7, VPS35, VPS36, VRG4, VTC4, WOR1, YAH1, YEA4, YFH1, YHB5, YMC1, YMC2, YME1, YPD1, YPT7, YRB1, YVH1, YWP1, ZCF14, ZCF27, ZCF28, ZCF5

RNA-seq analysis - TF Over-expression vs WT (indirect evidence; PMID 33860578). Strain SC3514. Condition: Grown in fresh YPD medium for 3h at 30 ºC. Transcription factor gene overexpression on allele B. Genes negatively regulated (1594):
AAH1, AAT1, AAT22, ABG1, ABP140, ACB1, ACP12, ACS2, ADE1, ADE12, ADE13, ADE2, ADE4, ADE5,7, ADE6, ADE8, ADK1, ADO1, AGC1, AGE3, AHA1, AIP2, ALA1, ANB1, APA2,
APE3, APL5, APN1, APN2, APT1, ARC15, ARC18, ARC19, ARC35, ARF1, ARF2, ARG11, ARL1, ARO10, ARO2, ARO3, ARO4, ARO8, ARP8, ARP9, ARR3, ARV1, ASG1, ASG7, ASN1,
ATM1, ATO1, ATP14, ATP18, ATP19, ATP20, ATP3, ATP7, ATX1, BAT21, BAT22, BET4, BIG1, BMT9, BRE1, BUD16, BUD20, BUD22, BUD31, BUD7, BUL1, C1_00370W_A, NAA25, C1_00450C_A, C1_00460W_A,
C1_00510W_A, C1_00700W_A, C1_00790W_A, C1_00810W_A, C1_00820W_A, C1_00860W_A, C1_00880W_A, TRI1, C1_00970W_A, C1_00980W_A, C1_01090C_A, C1_01150C_A, C1_01530C_A, C1_01580W_A, C1_01680C_A, C1_01820C_A, C1_01850C_A, C1_01910W_A, C1_01940C_A, C1_01950C_A, C1_02020W_A, C1_02090C_A, C1_02160W_A, ATG5, C1_02290C_A,
C1_02330C_A, C1_02380C_A, C1_02410C_A, C1_02450C_A, C1_02490C_A, C1_02500W_A, C1_02510W_A, C1_02650W_A, MNN43, C1_02720W_A, C1_02760W_A, C1_02770W_A, C1_02970W_A, C1_03040W_A, C1_03180W_A, C1_03410W_A, C1_03490W_A, C1_03540C_A, C1_03620C_A, C1_03720C_A, C1_03790C_A, C1_03840W_A, C1_03910C_A, NUE2, C1_03940W_A,
C1_03990W_A, C1_04040C_A, C1_04090C_A, C1_04160C_A, BST1, C1_04360C_A, C1_04370C_A, C1_04580C_A, C1_04710C_A, C1_04820C_A, C1_04910C_A, C1_04930C_A, C1_04960C_A, C1_04970W_A, C1_05180C_A, C1_05190C_A, C1_05230W_A, C1_05270C_A, C1_05330C_A, C1_05400C_A, C1_05420W_A, C1_05750C_A, C1_05790W_A, C1_05800C_A, C1_05950C_A,
C1_05990C_A, C1_06030C_A, QCR10, C1_06070W_A, C1_06120C_A, C1_06160W_A, C1_06350W_A, C1_06380C_A, C1_06390W_A, C1_06440C_A, C1_06470W_A, C1_06480C_A, C1_06510C_A, C1_06540C_A, C1_06560W_A, C1_06620C_A, C1_06640C_A, NAA20, C1_06720C_A, C1_06800W_A, C1_07150W_A, C1_07280C_A, C1_07400C_A, C1_07470C_A, C1_07480C_A,
C1_07510W_A, C1_07570C_A, C1_07630W_A, C1_07660W_A, C1_07690C_A, C1_07790C_A, ECO1, C1_07920W_A, C1_07950C_A, C1_07960W_A, NUO4, C1_08080C_A, C1_08140W_A, C1_08470W_A, C1_08490W_A, C1_08630W_A, PRP11, C1_08690W_A, C1_08710W_A, C1_08840W_A, C1_08890C_A, C1_08920W_A, C1_08930C_A, C1_09040C_A, C1_09110W_A,
C1_09350W_A, C1_09390W_A, C1_09470C_A, C1_09500W_A, C1_09620C_A, RFA3, C1_09710C_A, C1_09810W_A, C1_09820C_A, C1_09910C_A, C1_10080W_A, C1_10190W_A, C1_10200C_A, C1_10330C_A, C1_10340W_A, C1_10560C_A, C1_10570C_A, C1_10590W_A, C1_10620W_A, C1_10690W_A, C1_10730W_A, C1_10950C_A, C1_10970W_A, C1_11000C_A, C1_11050W_A,
C1_11100W_A, C1_11110C_A, C1_11150W_A, C1_11160C_A, C1_11390W_A, C1_11410C_A, C1_11530C_A, C1_11760C_A, C1_11790W_A, C1_11880W_A, C1_11910W_A, C1_11960C_A, CWP419, C1_12000C_A, C1_12110C_A, C1_12280C_A, C1_12370W_A, C1_12480W_A, C1_12540W_A, C1_12610W_A, C1_12630C_A, C1_12640W_A, MMS2, C1_12660W_A, C1_12670C_A,
C1_12680W_A, C1_12690C_A, C1_12760W_A, C1_12820C_A, C1_12920C_A, C1_12930C_A, C1_12950W_A, C1_13030C_A, C1_13130C_A, C1_13260W_A, C1_13280C_A, C1_13290W_A, C1_13370W_A, C1_13650C_A, C1_13690C_A, C1_13720W_A, C1_13790C_A, C1_14090W_A, C1_14160W_A, C1_14270W_A, LSM5, C1_14530W_A, C2_00320W_A, C2_00600C_A, C2_00810C_A,
C2_00870W_A, C2_00880W_A, C2_00890W_A, C2_01030W_A, C2_01060C_A, C2_01070W_A, C2_01160W_A, C2_01190C_A, C2_01230W_A, C2_01240C_A, C2_01260W_A, RPN9, C2_01440C_A, C2_01510C_A, C2_01570W_A, C2_01630W_A, C2_01720C_A, C2_01740C_A, C2_01750C_A, C2_01760C_A, C2_01820C_A, C2_01860C_A, C2_01900C_A, C2_01920C_A, C2_02090W_A,
C2_02120W_A, C2_02150C_A, ZRC1, C2_02270C_A, C2_02280W_A, C2_02290C_A, C2_02300W_A, C2_02310W_A, C2_02360C_A, C2_02540W_A, C2_02580W_A, C2_02700C_A, C2_02710C_A, C2_02800W_A, ERI1, C2_03130W_A, C2_03260W_A, C2_03450W_A, C2_03800C_A, C2_03830W_A, SMX2, C2_03890W_A, C2_03950W_A, C2_04080W_A, C2_04120C_A,
C2_04170C_A, C2_04320W_A, C2_04330C_A, C2_04340C_A, TIF33, C2_04380C_A, CIS303, C2_04400W_A, C2_04490W_A, C2_04700C_A, C2_04730W_A, C2_04820W_A, C2_04960C_A, C2_04990W_A, C2_05020W_A, C2_05080C_A, C2_05160C_A, C2_05270W_A, C2_05290C_A, C2_05410W_A, C2_05420C_A, C2_05480C_A, C2_05520W_A, ECS2, C2_05570C_A,
C2_05600W_A, C2_05670C_A, C2_05710C_A, C2_05750W_A, C2_05760C_A, C2_05800C_A, C2_05840W_A, C2_05850C_A, C2_05960C_A, C2_06030W_A, C2_06040C_A, C2_06080C_A, C2_06260W_A, C2_06410W_A, C2_06430C_A, C2_06520C_A, SKY2, C2_06620W_A, C2_06650C_A, C2_06660W_A, C2_06710W_A, C2_06760C_A, C2_06770W_A, C2_06790W_A, C2_06800C_A,
C2_06850W_A, C2_06930C_A, C2_06950C_A, C2_07020C_A, C2_07030C_A, C2_07040W_A, C2_07080C_A, C2_07200W_A, C2_07220W_A, C2_07420W_A, C2_07430C_A, C2_07510W_A, NAM8, C2_07540W_A, C2_07800W_A, C2_07810W_A, C2_07860W_A, C2_07920W_A, C2_08060W_A, C2_08160C_A, C2_08180C_A, C2_08200W_A, C2_08420W_A, C2_08530C_A, C2_08540C_A,
C2_08650W_A, C2_08660C_A, C2_08720W_A, C2_08770C_A, C2_08840W_A, C2_08900W_A, C2_08910C_A, RPN12, C2_09040W_A, C2_09160W_A, C2_09180W_A, C2_09310C_A, PPR11, C2_09480W_A, C2_09500W_A, C2_09560C_A, C2_09600C_A, C2_09650W_A, C2_09660W_A, COE1, C2_09830C_A, C2_10060C_A, PPR7, C2_10120W_A, UBP8,
C2_10160W_A, C2_10170C_A, C2_10700C_A, C2_10800W_A, C3_00210C_A, C3_00340W_A, C3_00510W_A, C3_00610W_A, C3_00620C_A, C3_00640W_A, C3_00840C_A, C3_00950C_A, NDU1, C3_00990C_A, C3_01050C_A, C3_01070C_A, C3_01090W_A, MNE1, C3_01140W_A, C3_01150C_A, C3_01170W_A, C3_01280W_A, C3_01430W_A, C3_01440C_A, C3_01520C_A,
C3_01610W_A, C3_01640C_A, C3_01780C_A, C3_01820W_A, C3_01850W_A, C3_01950C_A, C3_01970C_A, C3_02030W_A, C3_02040C_A, C3_02180C_A, C3_02210C_A, C3_02350W_A, C3_02410C_A, PET111, STH1, YSY6, C3_02580C_A, C3_02620C_A, C3_02690C_A, C3_02850C_A, C3_02920W_A, C3_03070W_A, C3_03130C_A, C3_03270W_A, C3_03310C_A,
C3_03340C_A, C3_03370C_A, C3_03380W_A, C3_03440C_A, C3_03540W_A, C3_03920W_A, QCR6, C3_04170W_A, C3_04370C_A, C3_04510W_A, C3_04620C_A, C3_04630W_A, C3_04780C_A, C3_05010C_A, C3_05280C_A, C3_05300C_A, C3_05330C_A, C3_05440C_A, C3_05540C_A, C3_05550C_A, C3_05790C_A, C3_05860C_A, C3_05900W_A, C3_05940C_A, C3_06050C_A,
C3_06240C_A, C3_06410C_A, C3_06530W_A, C3_06540C_A, C3_06600C_A, C3_06680C_A, C3_06740W_A, C3_06760W_A, C3_06800C_A, C3_06950W_A, C3_06970W_A, C3_07050W_A, C3_07120W_A, C3_07240W_A, C3_07390C_A, C3_07400W_A, C3_07420W_A, PRP19, C3_07550C_A, C3_07570C_A, C3_07580W_A, C3_07600W_A, C3_07690C_A, C3_07700W_A, C4_00230W_A,
C4_00330C_A, C4_00390W_A, C4_00500W_A, C4_00580W_A, C4_00610W_A, C4_00640W_A, C4_00660W_A, C4_00700C_A, C4_00710W_A, C4_00740W_A, C4_00750C_A, C4_00770C_A, C4_00800W_A, C4_00940W_A, C4_01090C_A, C4_01120C_A, C4_01130C_A, C4_01140C_A, C4_01290W_A, C4_01310W_A, C4_01460C_A, C4_01510W_A, C4_01570C_A, C4_01580C_A, C4_01590C_A,
C4_01620C_A, C4_01640C_A, C4_01660W_A, TAP42, C4_01730C_A, C4_01780C_A, C4_01820C_A, C4_01930C_A, C4_01990W_A, C4_02080W_A, C4_02090C_A, C4_02110W_A, C4_02450W_A, PRE7, C4_02510W_A, CAC1, C4_02670W_A, C4_02680C_A, C4_02700W_A, C4_02770C_A, C4_02780W_A, C4_02860W_A, C4_02880C_A, C4_03040W_A, C4_03090W_A,
C4_03140C_A, C4_03170W_A, C4_03310C_A, C4_03320W_A, C4_03400W_A, C4_03410W_A, C4_03560W_A, C4_03700W_A, C4_03720C_A, C4_03730C_A, C4_03740W_A, C4_03750C_A, C4_03760W_A, C4_03770W_A, C4_03780C_A, C4_03830W_A, C4_03880W_A, C4_03930C_A, C4_04120C_A, C4_04130W_A, C4_04160W_A, C4_04180C_A, C4_04280C_A, C4_04350W_A, C4_04390W_A,
C4_04720W_A, C4_04810C_A, C4_04820C_A, C4_04930C_A, C4_04970C_A, HUB1, C4_05160C_A, C4_05220C_A, C4_05230C_A, C4_05310W_A, C4_05330C_A, C4_05360C_A, C4_05390W_A, C4_05650W_A, C4_05730W_A, C4_05820W_A, C4_05850C_A, C4_05860W_A, C4_05870C_A, C4_05890W_A, C4_06170C_A, C4_06290W_A, C4_06360C_A, C4_06370C_A, C4_06430C_A,
C4_06440C_A, TCA17, CCJ1, C4_06670W_A, C4_06840W_A, SEM1, C4_07140W_A, C5_00250C_A, C5_00310C_A, C5_00320W_A, C5_00550C_A, C5_00620W_A, C5_00750C_A, C5_00780C_A, C5_00820W_A, C5_00840W_A, C5_00850C_A, C5_00920W_A, SET5, C5_01000C_A, C5_01020C_A, C5_01050C_A, C5_01090C_A, C5_01110W_A, C5_01150C_A,
C5_01190W_A, C5_01230C_A, C5_01410C_A, C5_01610W_A, C5_01710C_A, C5_01730W_A, C5_01870W_A, C5_01960C_A, C5_01980C_A, C5_02070C_A, C5_02190C_A, C5_02210W_A, C5_02220C_A, C5_02280C_A, C5_02350C_A, C5_02360C_A, C5_02410C_A, C5_02560C_A, C5_02580W_A, C5_02590C_A, C5_02660C_A, C5_02730C_A, C5_02740W_A, C5_02820C_A, C5_02830W_A,
C5_02850W_A, C5_02920W_A, C5_02980C_A, C5_02990W_A, SNU66, RUT1, C5_03100C_A, C5_03110C_A, C5_03300C_A, C5_03370C_A, LSM7, C5_03460C_A, C5_03480C_A, C5_03640W_A, C5_03670C_A, C5_03690W_A, C5_03700C_A, C5_03740W_A, C5_03770C_A, C5_03800W_A, C5_03840W_A, C5_03850W_A, C5_03910C_A, C5_03920C_A, C5_04030W_A,
CWC25, C5_04120C_A, C5_04180W_A, C5_04290C_A, C5_04310W_A, C5_04350C_A, C5_04420W_A, C5_04530W_A, C5_04540C_A, C5_04610W_A, SPT4, C5_04720C_A, C5_04840C_A, C5_04850W_A, C5_04860C_A, C5_04890C_A, C5_04900C_A, C5_04910W_A, C5_04960W_A, C5_04990W_A, C5_05010W_A, C5_05060C_A, MSS2, C5_05130C_A, C5_05140W_A,
C5_05150C_A, C5_05250C_A, C5_05340W_A, C6_00500C_A, SME1, C6_00550W_A, C6_00560W_A, C6_00660C_A, C6_00680C_A, C6_00700C_A, C6_00760W_A, AEP1, C6_01020W_A, C6_01050W_A, C6_01080C_A, C6_01090C_A, C6_01120C_A, C6_01130W_A, C6_01210W_A, C6_01220C_A, C6_01300W_A, C6_01330C_A, C6_01340C_A, C6_01380C_A, C6_01400W_A,
C6_01420C_A, C6_01520W_A, PMP1, C6_01810W_A, C6_01950C_A, C6_01980C_A, C6_02150C_A, C6_02160W_A, C6_02180W_A, C6_02210W_A, C6_02230W_A, C6_02290C_A, C6_02370C_A, C6_02380W_A, C6_02410W_A, C6_02460C_A, C6_02470W_A, C6_02540C_A, C6_02680W_A, C6_02740W_A, C6_02800W_A, C6_02880W_A, C6_02960W_A, C6_03070C_A, C6_03110C_A,
C6_03130W_A, EMF1, C6_03210C_A, C6_03220W_A, C6_03320W_A, C6_03330C_A, C6_03390W_A, C6_03730C_A, C6_03740W_A, C6_03800C_A, C6_03910C_A, C6_04080W_A, C6_04110W_A, C6_04180W_A, C6_04190C_A, C6_04230W_A, C6_04240W_A, C6_04260C_A, C6_04300W_A, C6_04450W_A, C7_00250C_A, C7_00270W_A, C7_00300W_A, C7_00460W_A, C7_00490C_A,
C7_00500W_A, C7_00680W_A, C7_00810W_A, C7_00850W_A, C7_00920C_A, C7_01020C_A, C7_01030C_A, C7_01160C_A, C7_01190W_A, C7_01210C_A, C7_01280C_A, C7_01350C_A, FMP28, QCE1, C7_01440W_A, C7_01480W_A, C7_01570C_A, COE2, C7_01600W_A, C7_01610W_A, C7_01710W_A, C7_01720W_A, NSL1, C7_01880C_A, C7_01990C_A,
C7_02100W_A, C7_02120C_A, C7_02290W_A, C7_02480W_A, LSM4, C7_02550C_A, C7_02560W_A, C7_02660C_A, C7_02670W_A, EPT1, C7_03000C_A, SAP190, C7_03210W_A, C7_03310W_A, C7_03380W_A, C7_03400C_A, C7_03460W_A, C7_03470W_A, C7_03650W_A, C7_03680W_A, C7_03820C_A, C7_03850W_A, C7_03990C_A, C7_04140C_A, C7_04200C_A,
C7_04320W_A, CAK1, CAM1-1, CAN2, CAR1, CAS1, CCC1, CCP1, CCT7, CCW14, CDC10, CDC28, CDC55, CDC6, CFL1, CHA1, CHO2, CHR1, CHS7, CKA2, CKS1, CLN3, CNB1, COQ4, COQ5,
COX1, COX11, COX13, COX17, COX19, COX7, COX8, COX9, CPR3, CRD2, CRH12, CR_00380W_A, CR_00430C_A, CR_00460C_A, CR_00490W_A, CR_00570W_A, CR_00670C_A, CR_00710C_A, CR_00870C_A, CR_00890C_A, CR_01020C_A, PRP40, CR_01080W_A, CR_01180W_A, CR_01300W_A,
CR_01320C_A, CR_01370C_A, CR_01380W_A, GPI15, CR_01550C_A, CR_01560W_A, CR_01670W_A, CR_01710W_A, CR_02060W_A, CR_02100C_A, CR_02380C_A, CR_02430C_A, CR_02470W_A, CR_02550C_A, NUE1, CR_02620C_A, CR_02630C_A, CR_02700W_A, CR_02890C_A, MRP21, CR_03080C_A, CR_03160W_A, CR_03180W_A, VHT1, CR_03310C_A,
CR_03320C_A, CR_03360W_A, CR_03430W_A, CR_03600C_A, CR_03640C_A, CR_03660C_A, CR_03670W_A, CR_03740C_A, CR_03760W_A, CR_03860C_A, CR_03950W_A, CR_04150W_A, CR_04160C_A, CR_04310C_A, CR_04400W_A, CR_04410W_A, CR_04500C_A, CR_04650W_A, CR_04680C_A, CR_04710W_A, INO80, CR_04750W_A, CR_04860C_A, CR_05130C_A, CR_05140W_A,
CR_05150W_A, CR_05160C_A, CR_05200C_A, CR_05310W_A, CR_05480W_A, CR_05840W_A, VPS75, CR_05910W_A, CR_06190C_A, CR_06200C_A, CR_06210C_A, CR_06220C_A, CR_06330C_A, CR_06430W_A, CR_06530W_A, YBH3, CR_06620W_A, CR_06650C_A, CR_06680C_A, CR_06770C_A, CR_06780W_A, CR_06790C_A, CR_06850C_A, CR_06920W_A, ORC5,
CR_06970C_A, CR_06980W_A, CR_07030C_A, CR_07080W_A, CR_07310W_A, CR_07320C_A, CR_07340C_A, CR_07370W_A, CR_07470W_A, SMB1, CR_07570W_A, CR_07660C_A, CR_07670W_A, CR_07690W_A, DBP6, CR_07760W_A, CR_08350W_A, CR_08400C_A, CR_08480C_A, CR_08520C_A, UBC9, CR_08580C_A, CR_08610W_A, CR_08930C_A, CR_09110C_A,
CR_09240C_A, CR_09350C_A, CR_09490W_A, CR_09510C_A, CR_09640C_A, CR_09660W_A, CR_09740W_A, CR_09830W_A, CR_09840C_A, GNP2, CR_09940W_A, CR_10000C_A, CR_10040W_A, CR_10120C_A, CR_10130W_A, CR_10140W_A, CR_10170C_A, CR_10180W_A, CR_10260W_A, CR_10280W_A, CR_10390W_A, CR_10400W_A, CR_10430C_A, CR_10460W_A, CR_10470C_A,
CSI2, CSP1, CSP2, CTF8, CTP1, CWC22, CYB5, CYC1, CYT1, CYT2, DAL1, DAO1, DAO2, DBP3, DBP5, DBP7, DBR1, DFG10, DIE2, DIP5, DPB4, DPM3, DPP1, DQD1, DRE2,
DSE1, DSL1, DUR32, EAF3, ECM1, ECM18, ECM39, ECM42, EDC3, EFH1, EGD1, EIF4E, ELA1, ELC1, EMP70, ENA21, END3, ENP1, ENP2, ERD1, ERF1, ERG11, ERG13, ERG2, ERG20,
ERG24, ERG25, ERG28, ERG9, ERV29, ESP1, EXM2, EXO84, FAD1, FAD2, FAD3, FAL1, FCA1, FCY23, FCY24, FEN1, FET33, FET34, FGR17, FGR39, FGR42, FMT1, FRP6, FTH2, FTR1,
FUM11, FUM12, FUR1, FUS1, FYV5, GAL1, GAL7, GAP1, GCD1, GCN20, GCN3, GCN4, GCS1, GCV1, GCV3, GDH2, GDH3, GEA2, GIR2, GIS2, GLO1, GLT1, GLY1, GNP3, GRE2,
GSG1, GTR1, GUK1, GUP1, GUT1, HAM1, HAP2, HAP31, HAS1, HBR1, HBR2, HBR3, HCA4, HCH1, HCR1, HEM14, HEM3, HEM4, HGH1, HGT20, HHF22, HIS3, HIS5, HIS7, HNT1,
HOM2, HOM6, HOS1, HOS2, HPT1, HRQ2, HRT2, HSP60, HSP90, HST6, HSX11, HTA3, IDI1, IFF8, IFG3, IFI3, IFR1, IFR2, ILV2, ILV6, IMG2, IMH3, IPK1, ISA2, IST1,
ISU1, ISY1, JAB1, JIP5, KAR4, KAR5, KTI11, LAB5, LAC1, LAG1, LDG3, LEA1, LHP1, LPG20, LSM6, LTP1, LYP1, LYS1, LYS12, LYS2, LYS21, LYS22, LYS4, LYS5, LYS9,
MAK16, MAK32, MAK5, MAM33, MAS1, MAS2, MBF1, MCI4, MCU1, MDH1, MDJ2, MDN1, MEC3, MED1, MED10, MED14, MED20, MED22, MED5, MED8, MEP1, MES1, MET13, MET14, MET18,
MET2, MET28, MEU1, MIA40, MIS11, MMS21, MNN14, MNN2, MNT3, MNT4, MODF, MON2, C5_01700W_A, MRE11, MRP20, MRP7, MRP8, MRPL10, MRPL27, MRPL3, MRPL33, MRPL37, MRPS9, MRS2, MRS4,
MRS7, MRT4, MSF1, MSH3, MSI3, MSK1, MTG1, MTG2, MTLA1, MTLALPHA1, MTLALPHA2, MTM1, MTO1, MTR10, MXR1, MYO1, NAD4, NAD5, NBP2, NCE4, NCS2, NEP1, NGT1, NHP2, NIF3,
NIP1, NIP7, NIT3, NMD5, NMT1, NOP13, NOP15, NOP4, NOP6, NOP8, NTF2, NUO2, NUP49, NUP84, OBPALPHA, OPI3, OYE23, PAM17, PAM18, PAN6, PDB1, PES1, PET100, PEX12, PEX17,
PEX22, PEX3, PEX8, PGA41, PGA53, PGM2, PHA2, PHB2, PHM5, PHO13, PHO23, PHO8, PHO85, PHO88, PIR1, PLB2, PMM1, PMT5, PNC1, POL30, POL5, PPH3, PPT1, PPT2, PR26,
PRE10, PRE2, PRE6, PRE9, PRM9, PRN3, PRO2, PRP39, PRP45, PRT1, PSD2, PSF1, PSF3, PSY2, PTC2, PTC4, PTH1, PUP2, PUP3, PUS7, PUT1, PUT2, PUT4, PWP1, QCR7,
QCR8, QCR9, QDR3, RAD23, RAD59, RAD9, RAM1, RAV2, RBE1, RBK1, RFC3, RCL1, RCN1, RCY1, RDI1, RDN5, REI1, REX2, RFC4, RFC5, RFC52, RHD2, RHO3, RIC1, RIM9,
RIT1, RMS1, RNA1, RNH1, ROT1, RPA12, RPB11, RPB4, RPB7, RPB8, RPC10, RPC19, RPC31, RPC40, RPD3, RPF1, RPF2, RPL10A, RPL11, RPL12, RPL14, RPL2, RPL20B, RPL23A, RPL24A,
RPL25, RPL27A, RPL29, RPL32, RPL35, RPL38, RPL39, RPL40B, RPL42, RPL43A, RPL7, RPL9B, RPN1, RPP1A, RPP2B, RPR2, RPS10, RPS12, RPS17B, RPS18, RPS19A, RPS21B, RPS22A, RPS23A, RPS25B,
RPS27, RPS27A, RPS28B, RPS3, RPS30, RPS6A, RPS7A, RRN11, RRNL, RRNS, RRP15, RRP42, RRP6, RRP8, RRS1, RTF1, RTT101, RVS162, SAC1, SAM37, SAM4, SAM50, SAM51, SAP8, SAR1,
SAS10, SCP1, SEC27, SEC9, SEN15, SEN2, SEO1, SER1, SER2, SFH5, SFT1, SFT2, SGD1, SHE9, SHM2, SIK1, SIS1, SIT4, SKI3, SLD1, SMC2, SMC3, SMC6, SMD2, SMX4,
SNL1, SNM1, SNO1, SNP3, SNZ1, SOF1, SPB1, SPC3, SPE2, SPO22, SPR1, SRP54, SSH1, SSN3, SSN8, SST2, SSU72, STE23, STR2, STT4, SUI1, SUI3, SUV3, SVF1, SWD3,
TAF14, TAF19, TAF60, TAZ1, TBP1, TCP1, TEA1, TEM1, TEP1, TFB3, TFC4, THG1, THI20, THR1, THR4, TIF11, TIF3, TIM10, TIM12, TIM13, TIM17, TIM21, TIM22, TIM23, TIM44,
TIM9, TIP20, TLG2, TMA19, TOM20, TOM22, TOM6, TOM7, TOP1, TPK1, TPM2, TPT1, TRM1, TRM9, TRP2, TRP3, TRP4, TRP5, TRX1, TRX2, TRY2, TSR2, TVP18, TYS1, UAP1,
UBA4, UBC4, UBI3, UBP6, UGA4, ULP2, URA4, URA5, UTP13, UTP20, UTP21, UTP4, UTP5, UTP9, UTR2, VAS1, VMA4, VMA5, VMA7, VMA8, VPS22, VPS35, VPS36, VRG4, WOR1,
YAH1, YCG1, YEA4, YHB5, YKT6, YMC1, YMC2, YNK1, YPD1, YPT1, YPT7, YPT72, YRB1, YVH1, ZCF14, ZCF27, ZCF28, ZCF5, ZRT101

Systematic name: C4_06820C_A
Product: Zn(II)2Cys6 transcription factor CZRF1
